Data on one enzyme class from the literature (BRENDA)

Natural substrates and products:
- (S)-N-methylcanadine + [reduced NADPH-hemoprotein reductase] + O2 -> (S)-1-hydroxy-N-methylcanadine + [oxidized NADPH-hemoprotein reductase] + H2O (the enzyme participates in the biosynthesis of the isoquinoline alkaloid noscapine); Papaver somniferum, Papaver bracteatum [Dang 2014, Abedini 2018]
- (S)-N-methylcanadine + [reduced NADPH-hemoprotein reductase] + O2 -> (S)-1-hydroxy-N-methylcanadine + [oxidized NADPH-hemoprotein reductase] + H2O (the enzyme participates in the biosynthesis of the isoquinoline alkaloid noscapine. The pathway for biosynthesis of noscapine, a potential anticancer compound, from canadine is a 10-gene cluster); Papaver somniferum [Li 2018]

Substrates and products:
- (S)-N-methylcanadine + [reduced NADPH-hemoprotein reductase] + O2 -> (S)-1-hydroxy-N-methylcanadine + [oxidized NADPH-hemoprotein reductase] + H2O; Papaver somniferum, Papaver bracteatum [Li 2018, Dang 2014, Abedini 2018]

Cofactors:
- cytochrome P-450 (heme-thiolate enzyme); Papaver somniferum [Li 2018, Dang 2014]

Function:
- malfunction (suppression of CYP82Y1 using virus-induced gene silencing causes a significant reduction in the levels of noscapine, narcotoline, and a putative downstream secoberbine intermediate and also results in increased accumulation of the upstream pathway intermediates scoulerine, tetrahydrocolumbamine, canadine, and N-methylcanadine); Papaver somniferum [Dang 2014]
- metabolism (the enzyme participates in the biosynthesis of the isoquinoline alkaloid noscapine); Papaver somniferum, Papaver bracteatum [Li 2018, Dang 2014, Abedini 2018]

Expression:
- down-regulated (an SSR (Simple Sequence Repeats) is embedded in the promoter region of the CYP82Y1 gene. Quantitative PCR shows that a variation in the motif repeat number (either a decrease or increase) down-regulates the expression of the CYP82Y1 gene); Papaver somniferum [Abedini 2018]

Source tissue:
- flower bud (occurrence of CYP82Y1 transcripts in all plant organs, with the highest levels detected in stems); Papaver somniferum [Dang 2014]
- leaf; Papaver somniferum [Abedini 2018]
- leaf (expression is lower than in Papaver somniferum); Papaver bracteatum [Abedini 2018]
- leaf (occurrence of CYP82Y1 transcripts in all plant organs, with the highest levels detected in stems); Papaver somniferum [Dang 2014]
- root (occurrence of CYP82Y1 transcripts in all plant organs, with the highest levels detected in stems); Papaver somniferum [Dang 2014]
- seed; Papaver somniferum [Abedini 2018]
- stem; Papaver somniferum [Abedini 2018]
- stem (expression is lower than in Papaver somniferum); Papaver bracteatum [Abedini 2018]
- stem (occurrence of CYP82Y1 transcripts in all plant organs, with the highest levels detected in stems); Papaver somniferum [Dang 2014]

Cloning:
- expression in Saccharomyces cerevisiae; Papaver somniferum [Li 2018]

Enzyme: EC 1.14.14.166: (S)-N-methylcanadine 1-hydroxylase.
MetaCyc pathways: noscapine biosynthesis
Protein:
- Papaver bracteatum [Abedini 2018]
- CYP82Y1 (I3PLR1); Papaver somniferum [Li 2018, Dang 2014, Abedini 2018]
Names used:
- 1-hydroxy-N-methylcanadine synthase; Papaver somniferum [Li 2018]
- CYP82Y1; Papaver somniferum [Li 2018, Dang 2014, Abedini 2018]
- N-methylcanadine 1-hydroxylase; Papaver somniferum, Papaver bracteatum [Dang 2014, Abedini 2018]
- PbCYP82Y1; Papaver bracteatum [Abedini 2018]

References:
[Li 2018] Li, Y.; Li, S.; Thodey, K.; Trenchard, I.; Cravens, A.; Smolke, C. Complete biosynthesis of noscapine and halogenated alkaloids in yeast (2018), Proc. Natl. Acad. Sci. USA, 115, E3922-E3931 .
[Dang 2014] Dang, T.T.; Facchini, P.J. CYP82Y1 is N-methylcanadine 1-hydroxylase, a key noscapine biosynthetic enzyme in opium poppy (2014), J. Biol. Chem., 289, 2013-2026 .
[Abedini 2018] Abedini, D.; Monfared, S.R.; Abbasi, A. The effects of promoter variations of the N-methylcanadine 1-hydroxylase (CYP82Y1) gene on the noscapine production in opium poppy (2018), Sci. Rep., 8, 4973 .